S-adenosylmethioninamine biosynthesis in Escherichia coli (strain UTI89 / UPEC)

Class: Amine and polyamine biosynthesis

Sub-pathway: S-adenosylmethioninamine from S-adenosyl-L-methionine
Step 1 of 1: S-adenosylmethionine decarboxylase proenzyme, gene speD (UTI89_C0133), UniProt Q1RG71, EC 4.1.1.50
  S-adenosyl-L-methionine + H(+) = S-adenosyl 3-(methylsulfanyl)propylamine + CO2 [RHEA:15981]
  Cofactors: pyruvate
  Function: Catalyzes the decarboxylation of S-adenosylmethionine to S-adenosylmethioninamine (dcAdoMet), the propylamine donor required for the synthesis of the polyamines spermine and spermidine from the diamine putrescine.
  Evidence for the pathway: by sequence model
